L-serine biosynthesis in Streptococcus thermophilus (strain ATCC BAA-491 / LMD-9)

Class: Amino-acid biosynthesis

Sub-pathway: L-serine from 3-phospho-D-glycerate
Step 2 of 3: Phosphoserine aminotransferase, gene serC (STER_1489), UniProt Q03JH6, EC 2.6.1.52
  O-phospho-L-serine + 2-oxoglutarate = 3-phosphooxypyruvate + L-glutamate [RHEA:14329]
  4-(phosphooxy)-L-threonine + 2-oxoglutarate = (R)-3-hydroxy-2-oxo-4-phosphooxybutanoate + L-glutamate [RHEA:16573]
  Cofactors: pyridoxal 5'-phosphate
  Location: Cytoplasm
  Function: Catalyzes the reversible conversion of 3-phosphohydroxypyruvate to phosphoserine and of 3-hydroxy-2-oxo-4-phosphonooxybutanoate to phosphohydroxythreonine.
  Evidence for the pathway: by sequence model
